MNXR174988: ATP phosphohydrolase (lipopolysaccharide-exporting)

Reaction: H(+) (MNXM1) [side 1] + octyl alpha-D-glucose (MNXM20057) [side 2] + ADP (MNXM40333) [side 1] + phosphate (MNXM9) [side 1] = octyl alpha-D-glucose (MNXM20057) [side 1] + ATP (MNXM3) [side 1] + H2O (WATER) [side 1]
Mass and charge balanced. Transport between compartments.
Compounds:
- H(+) (MNXM1; mnx:PROTON), H, charge 1, SMILES [H+]
- octyl alpha-D-glucose (MNXM20057; chebi:71630), C14H28O6, charge 0, SMILES CCCCCCCCO[C@H]1O[C@H](CO)[C@@H](O)[C@H](O)[C@H]1O
- ADP (MNXM40333; chebi:456216), C10H12N5O10P2, charge -3, SMILES NC1=NC=NC2=C1N=CN2[C@@H]1O[C@H](COP(=O)([O-])OP(=O)([O-])[O-])[C@@H](O)[C@H]1O
- phosphate (MNXM9; chebi:43474), HO4P, charge -2, SMILES [H]OP(=O)([O-])[O-]
- ATP (MNXM3; chebi:30616), C10H12N5O13P3, charge -4, SMILES NC1=NC=NC2=C1N=CN2[C@@H]1O[C@H](COP(=O)([O-])OP(=O)([O-])OP(=O)([O-])[O-])[C@@H](O)[C@H]1O
- H2O (WATER; mnx:WATER), H2O, charge 0, SMILES [H]O[H]
EC numbers: 3.6.3.39 (Transferred entry: 7.5.2.5)

The same reaction in each source database:
- ModelSEED rxn18682 (ATP phosphohydrolase (lipopolysaccharide-exporting); 3.6.3.39-RXN.cp.metaexp.CPD0-1048_CPD0-1048; lipopolysaccharide-transporting ATPase): H2O [inside] + ATP [inside] + Glcp-alpha-octyl [inside] = ADP [inside] + Phosphate [inside] + H+ [inside] + Glcp-alpha-octyl [outside]
